two-component system, OmpR family, copper resistance phosphate regulon response regulator CusR
KEGG ortholog K07665
Symbol: cusR, copR, silR

Pathways
- Two-component system (map02020)

Modules
- Imipenem resistance, repression of porin OprD (M00745)

Functional classification
- KEGG Orthology (KO) > Brite Hierarchies > Protein families: signaling and cellular processes > Two-component system
- KEGG Orthology (KO) > Brite Hierarchies > Protein families: signaling and cellular processes > Antimicrobial resistance genes
- Two-component system > OmpR family > CusS-CusR (copper tolerance)
- Antimicrobial resistance genes > Gene sets > beta-Lactam resistance modules > Imipenem resistance, repression of porin OprD

Genes in model organisms
- Escherichia coli K-12 MG1655: cusR
- Pseudomonas aeruginosa PAO1: PA1437, PA2523, copR, irlR

Cross-references
- COG: COG0745
- GO: 0000156

References
- Outten FW et al. The independent cue and cus systems confer copper tolerance during aerobic and anaerobic growth in Escherichia coli. J Biol Chem 276:30670-7 (2001) doi:10.1074/jbc.M104122200
